Caption: Contemporaneous miRNAome-metabolome-wide association (miR-metabo-WAS) analysis in two childhood asthma cohorts. Edges: Red are positive beta-estimates; Blue are negative beta-estimates, and weighted according to beta-estimate magnitude. Metabolites are grouped according to sub-pathways. The dotted encircled hub metabolites were also found in prospective miR-metabo-WAS
Paper: miRNAome-metabolome wide association study reveals effects of miRNA regulation in eosinophilia and airflow obstruction in childhood asthma. Rinku Sharma, et al. eBioMedicine. 2025 Feb;112(NA). PMC11750448, F2
Pathway figure: Contemporaneous miRNAome-metabolome-wide association (miR-metabo-WAS) analysis in two childhood asthma cohorts
